Relations of Homo sapiens MIR548AY in Comparative Toxicogenomics Database, through Pathway Commons

MIR548AY is affected by decabromodiphenyl ether [PMID 34166751].